Reaction: desmethylxanthohumol (MNXM5716) = xanthohumol (MNXM741470)
Not balanced or not checked.
Compounds:
- desmethylxanthohumol (MNXM5716; chebi:80489), C20H20O5, charge 0, SMILES CC(C)=CCC1=C(O)C=C(O)C(C(=O)/C=C/C2=CC=C(O)C=C2)=C1O
- xanthohumol (MNXM741470; chebi:66331), C21H22O5, charge 0, SMILES COC1=CC(O)=C(CC=C(C)C)C(O)=C1C(=O)/C=C/C1=CC=C(O)C=C1

The same reaction in each source database:
- ModelSEED: Desmethylxanthohumol = Xanthohumol

Names: R08004
EC numbers: 2.1.1.-
Source identifiers: ModelSEED rxn07794
MetaNetX MNXR150124
